OxyC-monocyclic (cpd36194) in ModelSEED biochemistry

formula C33H43N4O16PR2S, charge 0; SMILES *[NH2+][C@@H](COP(=O)([O-])OCC(C)(C)[C@@H](O)C(=O)NCCC(=O)NCCSC(=O)CC(=O)CC(=O)Cc1cccc(O)c1C(=O)CC(=O)CC(=O)CC(N)=O)C(*)=O

Synonyms: 6-[2-(6-carbamoyl-3,5-dioxohexanoyl)-3-hydroxyphenyl]-3,5-dioxohexanoyl-[OxyC acyl-carrier protein]; nonaketamide monocyclic intermediate-[OxyC acyl-carrier protein]

MetaCyc OxyC-monocyclic

Formed in:
- C9-Reduced-Nonaketamide-OxyC <=> 2 H2O + OxyC-monocyclic (rxn44327, EC 4.2.1.M9)
Consumed in:
- OxyC-monocyclic <=> 2 H2O + H+ + OxyC-tricyclic (rxn40912, EC 4.2.1.M10)